C5a-C6a:N1a+*-*+O6a:C1c+O5a-C1c+O6a
KEGG reaction class RC00358 (atom-type changes at the reaction centre, the different atoms and the matched atoms)

[Substrate-product pairs]
L-Tryptophan / L-Tryptophanamide
Peptide diphthine / Peptide diphthamide
(R)-Mandelate / (R)-Mandelamide
Undecaprenyl-diphospho-N-acetylmuramoyl-(N-acetylglucosamine)-L-alanyl-gamma-D-glutamyl-L-lysyl-D-alanyl-D-alanine / Undecaprenyl-diphospho-N-acetylmuramoyl-(N-acetylglucosamine)-L-alanyl-D-isoglutaminyl-L-lysyl-D-alanyl-D-alanine

[Reactions]
L-Tryptophanamide + H2O <=> L-Tryptophan + Ammonia (R00682)
ATP + Peptide diphthine + Ammonia + H+ <=> AMP + Diphosphate + Peptide diphthamide (R03613)
ATP + Undecaprenyl-diphospho-N-acetylmuramoyl-(N-acetylglucosamine)-L-alanyl-gamma-D-glutamyl-L-lysyl-D-alanyl-D-alanine + Ammonia <=> ADP + Orthophosphate + Undecaprenyl-diphospho-N-acetylmuramoyl-(N-acetylglucosamine)-L-alanyl-D-isoglutaminyl-L-lysyl-D-alanyl-D-alanine (R05030)
(R)-Mandelamide + H2O <=> (R)-Mandelate + Ammonia (R05783)
Undecaprenyl-diphospho-N-acetylmuramoyl-(N-acetylglucosamine)-L-alanyl-gamma-D-glutamyl-L-lysyl-D-alanyl-D-alanine + L-Glutamine + ATP + H2O <=> Undecaprenyl-diphospho-N-acetylmuramoyl-(N-acetylglucosamine)-L-alanyl-D-isoglutaminyl-L-lysyl-D-alanyl-D-alanine + L-Glutamate + ADP + Orthophosphate (R08855)

[Pathways]
Peptidoglycan biosynthesis (rn00550)
Aminobenzoate degradation (rn00627)
Metabolic pathways (rn01100)
Microbial metabolism in diverse environments (rn01120)

[Orthologs]
diphthine-ammonia ligase [EC:6.3.1.14] (K06927)
lipid II isoglutaminyl synthase (glutamine-hydrolysing) [EC:6.3.5.13] (K07009)
mandelamide amidase [EC:3.5.1.86] (K18541)
lipid II isoglutaminyl synthase (glutamine-hydrolysing) [EC:6.3.5.13] (K23393)
